Organism: Homo sapiens
Type: enzyme
General function: Involved in acetyltransferase activity
Domains: Acetyltransf_2 (PF00797)

Reactions:
Acetyl-CoA+an arylamine = Coenzyme A+an N-acetylarylamine (experimental data)
Paraxanthine = 5-Acetylamino-6-formylamino-3-methyluracil (experimental data; R07940)
reaction R08036 (experimental data)
reaction R08248 (experimental data)
reaction R08250 (experimental data)

Associated metabolites:
Aniline; 3-Aminosalicylic acid

Gene Ontology:
Function: catalytic activity; transferase activity; transferase activity, transferring acyl groups; transferase activity, transferring acyl groups other than amino-acyl groups; acyltransferase activity; acetyltransferase activity
Process: metabolic process

Protein: Arylamine N-acetyltransferase 2 (gene NAT2, UniProt A4Z6T8, HMDBP09127, locus 8p22)